thymidylate synthetase
Class: enzyme
Family: Methyltransferases; Nucleoside synthesis and metabolism
Genes: human TYMS; mouse Tyms; rat Tyms

Ligands:
1. Approved drug: capecitabine (inhibitor, inhibition; human; PMID 10631692, 15709193)
2. Approved drug: pemetrexed (inhibitor, inhibition; pKi 7.0; human; PMID 9762351)
3. Approved drug: raltitrexed (inhibitor, inhibition, selective; pKi 6.4; mouse; PMID 1372358)
4. Approved drug: raltitrexed (inhibitor, inhibition, selective; pIC50 6.5; human; PMID 22739090)
5. ONX-0801 (inhibitor, inhibition; pKi 8.9; mouse; PMID 16357184)
6. plevitrexed (inhibitor, inhibition; pKi 9.4; mouse; PMID 10508430)